Reaction: GPPQFE-Edans + Dabcyl-KEALFQ = Dabcyl-KEALFQGPPQFE-Edans + H2O
Not balanced or not checked.
Compounds:
- GPPQFE-Edans (MNXM1137390; sabiorkM:31945)
- Dabcyl-KEALFQ (MNXM1137391; sabiorkM:31946)
- Dabcyl-KEALFQGPPQFE-Edans (MNXM1137392; sabiorkM:31947)
- H2O (WATER; mnx:WATER), H2O, charge 0, SMILES [H]O[H]

The same reaction in each source database:
- SABIO-RK: H2O + Dabcyl-KEALFQGPPQFE-Edans = GPPQFE-Edans + Dabcyl-KEALFQ

Names: picornain 3C
EC numbers: 3.4.22.28 (picornain 3C)
Source identifiers: SABIO-RK 15683
MetaNetX MNXR195081
